Reaction catalysed:
- (2E,6E)-farnesyl diphosphate + H2O = tau-cadinol + diphosphate
Rhea reactions: (2E,6E)-farnesyl diphosphate + H2O = tau-cadinol + diphosphate (RHEA:54052)
Cofactors recorded on its proteins: Mg(2+) (3), Mn(2+) (1)
Pathways recorded on its proteins:
- Secondary metabolite biosynthesis; terpenoid biosynthesis (3)

Swiss-Prot proteins (3 in 3 organisms):
- Inula hupehensis (Inula helianthus-aquatilis subsp. hupehensis): TPS1 (A0A1L2D3T3)
- Lavandula angustifolia (Lavender): CADS (U3LW50)
- Zea mays (Maize): TPS7 (Q5GJ59)

This is EC 4.2.3.173, tau-cadinol synthase.
Class: Lyases (EC 4.-.-.-) > Carbon-oxygen lyases (EC 4.2.-.-) > Acting on phosphates (EC 4.2.3.-)
